Organism: Prochlorococcus marinus (strain MIT 9313)

Sub-pathway: 1-deoxy-D-xylulose 5-phosphate from D-glyceraldehyde 3-phosphate and pyruvate
Step 1 of 1: 1-deoxy-D-xylulose-5-phosphate synthase, gene dxs (PMT_0685), UniProt Q7V7Q3, EC 2.2.1.7
  D-glyceraldehyde 3-phosphate + pyruvate + H(+) = 1-deoxy-D-xylulose 5-phosphate + CO2 [RHEA:12605]
  Cofactors: Mg(2+), thiamine diphosphate
  Function: Catalyzes the acyloin condensation reaction between C atoms 2 and 3 of pyruvate and glyceraldehyde 3-phosphate to yield 1-deoxy-D-xylulose-5-phosphate (DXP).
  Evidence for the pathway: by sequence model

Pathway: 1-deoxy-D-xylulose 5-phosphate biosynthesis (metabolic intermediate biosynthesis) in Prochlorococcus marinus (strain MIT 9313).
